Curated chemical-gene interactions, Comparative Toxicogenomics Database
Organism: Rattus norvegicus

Interactions in context:
- CYP7A1 protein results in increased metabolism of the compound (PMID 10882719)

Compound: 20-hydroxycholesterol (MeSH C025813)
